The Bacterial Disease Resistance and Oomycete Disease Susceptibility Protein, PIMP1 (PIMP1) Family (TC 9.B.56)
============================================================

Transporter Classification Database family. Class 9: Incompletely Characterized Transport Systems; subclass 9.B: Putative transport proteins. 14 transport systems.

9.B.56.1.1  The 4 TMS CASP-like protein of 166 aas, PIMP1 (Hong et al. 2008).
  Example: PIMP1 of Capsicum annuum (Bell pepper)
  Protein: PIMP1 (A1XGB4) - CASP-like protein PIMP1 - Capsicum annuum (Capsicum pepper) - 4 TMS - Cell membrane / Multi-pass membrane protein

9.B.56.1.2  CASP (DUF588; MARVEL superfamily) domain protein of 188 aas and 4 TMSs
  Example: PIMP1 of Arabidopsis thaliana (Mouse-ear cress)
  Protein: At2g38480 (Q8LE26) - CASP-like protein 4B1 - Arabidopsis thaliana (Mouse-ear cress) - 4 TMS

9.B.56.1.3  CASP-like protein 4A1 of 306 aas with an N-terminal pollen-specific leucine-rich repeat sequence and 4 C-terminal TMSs.
  Example: Protein 4A1 of Zea mays (Maize)
  Protein: B6TWJ1 - CASP-like protein 4A1 - Zea mays (Maize) - 4 TMS - Cell membrane / Multi-pass membrane protein

9.B.56.1.4  CASP-like protein of 207 aas and 4 TMSs
  Example: CASP-like protein of Brassica rapa (Chinese cabbage) (Brassica pekinensis)
  Protein: M4D8A9 - CASP-like protein - Brassica rapa subsp. pekinensis (Chinese cabbage) - 4 TMS - Cell membrane / Multi-pass membrane protein

9.B.56.1.5  CASP-like protein 1D2 of 199 aas and 4 TMSs.
  Example: Protein 1D2 of Arabidopsis thaliana (Mouse-ear cress)
  Protein: At3g06390 (Q9SQU2) - CASP-like protein 1D2 - Arabidopsis thaliana (Mouse-ear cress) - 4 TMS - Cell membrane / Multi-pass membrane protein

9.B.56.1.6  CASP-like protein of 208 aas and 4 TMSs
  Example: CASP-like protein of Glycine max (Soybean) (Glycine hispida)
  Protein: LOC100783028 (I1KGK4) - CASP-like protein - Glycine max (Soybean) - 4 TMS - Cell membrane / Multi-pass membrane protein

9.B.56.1.7  CASP-like protein VIT of 178 aas and 4 TMSs.
  Example: VIT of Solanum tuberosum (Potato)
  Protein: LOC102589216 (M1CK74) - CASP-like protein - Solanum tuberosum (Potato) - 4 TMS - Cell membrane / Multi-pass membrane protein

9.B.56.1.8  CASP-like (MtN24-like) protein of 296 aas and 4 TMSs
  Example: CASP-like protein of Phaseolus vulgaris (Kidney bean) (French bean)
  Protein: D2DWA8 - CASP-like protein - Phaseolus vulgaris (Kidney bean) - 4 TMS - Cell membrane / Multi-pass membrane protein

9.B.56.1.9  CASP-like protein of 152 aas and 4 TMSs
  Example: CASP-like protein of Prunus persica (Peach) (Amygdalus persica)
  Protein: M5VL89 - CASP-like protein - Prunus persica (Peach) - 4 TMS - Cell membrane / Multi-pass membrane protein

9.B.56.1.10  CASP-like protein of 143 aas and 3 or 4 TMSs
  Example: CASP-like protein of Oryza sativa subsp. indica (Rice)
  Protein: B8BM56 - CASP-like protein - Oryza sativa subsp. indica (Rice) - 3 TMS - Cell membrane / Multi-pass membrane protein

9.B.56.2.1  Uncharacterized MARVEL-domain membrane protein of 169 aas and 4 TMSs
  Example: UP of Gibberella fujikuroi (Bakanae and foot rot disease fungus) (Fusarium fujikuroi)
  Protein: S0E1C0 - Related to integral membrane protein - Gibberella fujikuroi (strain CBS 195.34 / IMI 58289 / NRRL A-6831) (Bakanae and foot rot disease fungus) - 4 TMS

9.B.56.2.2  Membrane protein of 173 aas and 4 TMSs.
  Example: UP of Metarhizium robertsii (Metarhizium anisopliae
  Protein: MAA_03342 (E9ETJ3) - Integral membrane protein - Metarhizium robertsii (strain ARSEF 23 / ATCC MYA-3075) - 4 TMS

9.B.56.2.3  Uncharacterized protein of 178 aas and 4 TMSs
  Example: UP of Fusarium oxysporum
  Protein: W9LHH1 - Uncharacterized protein - Fusarium oxysporum Fo47 - 4 TMS

9.B.56.2.4  Uncharacterized protein of 558 aas and 5 N-terminal TMSs plus a C-terminal DUF3712 domain.
  Example: UP of Ajellomyces dermatitidis (Blastomyces dermatitidis)
  Protein: C5GA03 - Putative uncharacterized protein - Ajellomyces dermatitidis (strain ER-3 / ATCC MYA-2586) - 5 TMS